Organism: Pseudomonas aeruginosa PAO1
Location: Cytoplasmic
General function: 5-phosphoribose 1-diphosphate biosynthetic process
Specific function: protein binding, ribose 1,5-bisphosphate phosphokinase activity

Gene Ontology:
Function: protein binding; ribose 1,5-bisphosphate phosphokinase activity
Process: 5-phosphoribose 1-diphosphate biosynthetic process

Protein: conserved hypothetical protein (PA3373); also called phnN